SAP190 (SGD:S000001736)
GO-CAM causal activity model. Organism: Saccharomyces cerevisiae S288C.

Annotated activities:
- SAP190 acts in G1/S transition of mitotic cell cycle [mutant phenotype: PMID 8649382]
- SAP190 acts in tRNA wobble uridine modification [genetic interaction: PMID 18755837]
- SAP190 acts in TOR signaling [mutant phenotype: PMID 15367655]
- SAP190 has no recorded molecular function [no data found: GO_REF:0000015]
Other statements:
- SAP190 has no recorded location [no data found: GO_REF:0000015]